Protein: Rnf10 (ring finger protein 10)
Species: Mus musculus
Database: PhosphoSitePlus regulatory sites
Protein type: Ubiquitin conjugating system
UniProt: Q3UIW5

Modified sites with a known effect (1):
- S31 phosphorylation: SSASSGSsKGQQPPR | function: molecular association, regulation; intracellular localization | process: neural plasticity; signaling pathway regulation | protein binding: NMDAR2A (disrupted) | note: CREB signaling | PMID 31069631
